Target: CDH11
Organism: Homo sapiens
Identifier: P55287
Protein name: Cadherin-11

Regulation collected from pathway and interaction resources:
- ANGPTL4 (Angiopoietin-related protein 4) acts on CDH11 [CellChatDB, Cellinker; PMID 30049845]
- CDH11 (Cadherin-11) acts on CDH11 [Baccin2019; PMID 19513270]
- Signalling regulators without a cited paper, each activates CDH11: BMP2, CALCA, CSF2, FGF6, PTGS2, SDC2 [Wang]
- Signalling regulators without a cited paper, each inhibits CDH11: TNF [Wang]
- AR (Androgen receptor) induces transcription of CDH11 [ExTRI, GEREDB, HTRIdb, NTNU.Curated, TRRUST, DoRothEA confidence D; PMID 20191612, 20610535]
- E2F4 (Transcription factor E2F4) regulates transcription of CDH11 [HTRIdb; PMID 17531812]
- ZEB2 (Zinc finger E-box-binding homeobox 2) induces transcription of CDH11 [ExTRI, NTNU.Curated; PMID 24130169]
- hsa-miR-127 targets the mRNA of CDH11 [miRTarBase; PMID 33574696]
- hsa-miR-200c targets the mRNA of CDH11 [miRTarBase; PMID 23497265]
- hsa-miR-204-5p targets the mRNA of CDH11 [miRecords; PMID 20369013]
- hsa-miR-27b targets the mRNA of CDH11 [miRTarBase; PMID 26706910]
- Binding partners, no direction known: CRK [DOMINO, SPIKE; PMID 17474147]

Intercellular roles and location: adhesion, cell adhesion, cell surface, cell surface ligand, ecm, extracellular, intracellular, plasma membrane, plasma membrane transmembrane, receptor, transmembrane, transmembrane predicted